Data on one enzyme class from the literature (BRENDA) (part 5 of 10)
Reaction: D-glyceraldehyde 3-phosphate = glycerone phosphate
Subunits in Homo sapiens: dimer (two types of subunits possess similar but distinguishable amino acid composition, 3 electrophorectic forms: AA, AB, BB) [Gracy 1975]; x * 26500, SDS-PAGE [Yuan 1979]; dimer (2 * 26500-27300, SDS-PAGE, subunit composition of the three forms A, B, and C is alpha2, alpha,beta, and beta2) [Eber 1980]; in a yeast two-hybrid system, enzyme interacts with integrin alphaIIb cytoplasmic domain and binds weakly to its alphaV tail [Liu 2006]; dimer (X-ray crystallography, only the TIM dimer is fully active) [Wierenga 2010]; homodimer (2 * 26732, calculated from amino acid sequence) [Aguirre 2011]
Molecular weight in Homo sapiens: 56000 Da (gel filtration) [Rozacky 1971]; 26500 Da (x * 26500, SDS-PAGE) [Yuan 1979]; 26732 Da (2 * 26732, calculated from amino acid sequence) [Aguirre 2011]; 54000 Da (gel filtration) [Aguirre 2011]
pH optimum in Homo sapiens: 7-9.5 [Gracy 1975]; 7.4 (assay at) [Lee 2010]; 8 (optimum is near pH 8.0) [Wierenga 2010]
Temperature optimum in Homo sapiens: 25 °C (assay at) [Lee 2010]
Thermal stability in Homo sapiens: 48 °C (the melting temperature of the active form P1 of TIM is 48°C) [Aguirre 2011]; 64 °C (the melting temperature of the active form P2 of TIM is 64°C) [Aguirre 2011]
Organic solvents in Homo sapiens: urea (the enzyme is denatured in buffer with 3 M urea) [Aguirre 2011]
Crystal structure in Homo sapiens: triosephosphate isomerase complexed with the competitive inhibitor 2-phosphoglycolate, at 2.8 A resolution [Mande 1994]; high resolution structure of crystal form 2 employing the gel-tube method in microgravity [Kinoshita 2005]; mutant E104D, at 1.85 A resolution. Mutant structure is similar to wild-type, mutant residue E104A is part of a conserved cluster of 10 residues, 5 from each subunit. This cluster forms a cavity that possesses an elaborate conserved network of buried water molecules that bridge the two subunits. In the E104D mutant, a disruption of contacts of the amino acid side chains in the conserved cluster leads to a perturbation of the water network in which the water-protein and water-water interactions that join the two monomers are significantly weakened and diminished [Rodriguez-Almazan 2008]
Cloning in Homo sapiens: expression of TPI in Spodoptera frugiperda Sf21 cells using the baculovirus transfection system [Lee 2010]; expressed in Escherichia coli BL21(DE3) or BL21-CodonPlus(DE3)RIL cells. The preparations of native TIM contain two isolatable stable catalytically active forms P1 and P2 of TIM [Aguirre 2011]; expression in Saccharomyces cerevsiae [Gruening 2014]
Purification in Homo sapiens: 3 isoenzymes [Snyder 1975]; 3 distinct electrophoretic forms: I, II, III [Gracy 1975]; recombinant mutant E104D [Rodriguez-Almazan 2008]; Ni-NTA agarose column chromatography [Aguirre 2011]
Renaturation in Homo sapiens: renaturation into catalytic active enzyme by removal of the dissociating agent [Gracy 1975]
Application in Homo sapiens: medicine (in drug-resistant SGC7901 cells induced by vincristine sulfate, triosephosphate isomerase is downregulated.The sensitivity of TPI-SGC7901/VCR cells to adriamycin, vincristine, 5-fluorouracil and cis-dichlorodiamine platinum, as well as the accumulation and retention to adriamycin, are significantly increased when compared to their control cell lines) [Wang 2008]; diagnostics (triosephosphate isomerase is a serum marker for human lung squamous cell carcinoma) [Zhang 2009]; medicine (TPI1 expression is greatly decreased in clinical hepatocellular carcinoma samples, positively correlated with overall survival, and negatively associated with histological differentiation, tumor size and organ metastasis. Forced expression of TPI1 in hepatocellular carcinoma cells inhibits cell growth, migration, and invasion in vitro. Knockdown of TPI1 by shRNA promotes cell growth, migration and invasion. Overexpression of TPI1 leads to slowed tumor growth and decreased tumor weight in vivo. Cell cycle arrest is induced by TPI1 overexpression) [Jiang 2017]
Natural substrates and products in Gallus gallus: D-Glyceraldehyde 3-phosphate -> Glycerone phosphate [Wang 2009]; D-Glyceraldehyde 3-phosphate <=> Glycerone phosphate [Go 2009]; D-glyceraldehyde 3-phosphate <=> dihydroxyacetone phosphate [Zhai 2013]; dihydroxyacetone phosphate <=> D-glyceraldehyde 3-phosphate [Zhai 2013]
Substrates and products in Gallus gallus: D-Glyceraldehyde 3-phosphate -> Glycerone phosphate [Esnouf 1982, Blacklow 1988, Carza-Ramos 1996, Zhang 1994]; D-glyceraldehyde 3-phosphate <=> dihydroxyacetone phosphate [Xiang 2004, Wierenga 2010]; D-Glyceraldehyde 3-phosphate <=> Glycerone phosphate (stereospecific reaction via an enzyme-bound enediol(ate) intermediate, proton transfer from D-glyceraldehyde 3-phosphate to the carboxylate side chain of TIM Glu165, irreversible labeling with deuterium , overview) [Go 2009]; glycolaldehyde -> ? (TIM-catalyzed reactions of glycolaldehyde are activated by phosphite dianion, kinetics, overview) [Go 2009]; glycolaldehyde -> ? [Zhai 2013]; D-glyceraldehyde 3-phosphate -> dihydroxyacetone 3-phosphate [Zhai 2014]
Activators (+) in Gallus gallus: phosphite [Zhai 2013]
Inhibitors (-) in Gallus gallus: methyl methanethiosulfonate (no inhibition) [Carza-Ramos 1996]; S-Phenyl-p-toluenethiosulfonate [Carza-Ramos 1996]; 2-Phosphoglycolate [Xiang 2004]; arsenate [Xiang 2004]; bromohydroxyacetone phosphate (suicide inhibitor) [Wierenga 2010]; DL-glycidol phosphate (suicide inhibitor) [Wierenga 2010]; 2-Phosphoglycolate (competitive inhibition) [Zhai 2013]; arsenate (competitive inhibition) [Zhai 2013]; Phosphoglycolate [Zhai 2014]
Ki in Gallus gallus: 11 mM for arsenate (30°C, pH 7.6, wild-type enzyme) [Xiang 2004]; 29 mM for arsenate (30°C, pH 7.6, mutant enzyme K174G/T175G/A176G) [Xiang 2004]; 30 mM for arsenate (30°C, pH 7.6, mutant enzyme V167G/W168G) [Xiang 2004]; 31 mM for arsenate (30°C, pH 7.6, mutant enzyme V167G/W168G/K174G/T175G/A176G) [Xiang 2004]; 0.019 mM for 2-Phosphoglycolate (wild type enzyme, in 30 mM triethanolamine buffer at pH 7.5 and 25°C) [Zhai 2013]; 2.3 mM for 2-Phosphoglycolate (mutant enzyme L7RM, in 30 mM triethanolamine buffer at pH 7.5 and 25°C) [Zhai 2013]; 3.8 mM for arsenate (mutant enzyme L7RM, in 30 mM triethanolamine buffer at pH 7.5 and 25°C) [Zhai 2013]; 9.6 mM for arsenate (wild type enzyme, in 30 mM triethanolamine buffer at pH 7.5 and 25°C) [Zhai 2013]; 0.019 mM for Phosphoglycolate (wild-type, pH 7.5, 25°C) [Zhai 2014]
KM in Gallus gallus: 0.47 mM for D-glyceraldehyde 3-phosphate (30°C, pH 7.6, wild-type enzyme) [Xiang 2004]; 0.97 mM for dihydroxyacetone phosphate (30°C, pH 7.6, wild-type enzyme) [Xiang 2004]; 1.2 mM for D-glyceraldehyde 3-phosphate (30°C, pH 7.6, mutant enzyme V167G/W168G) [Xiang 2004]; 3.7 mM for D-glyceraldehyde 3-phosphate (30°C, pH 7.6, mutant enzyme K174G/T175G/A176G) [Xiang 2004]; 4 mM for D-glyceraldehyde 3-phosphate (30°C, pH 7.6, mutant enzyme V167G/W168G/K174G/T175G/A176G) [Xiang 2004]; 11 mM for dihydroxyacetone phosphate (30°C, pH 7.6, mutant enzyme V167G/W168G) [Xiang 2004]; 15 mM for dihydroxyacetone phosphate (30°C, pH 7.6, mutant enzyme K174G/T175G/A176G) [Xiang 2004]; 18 mM for dihydroxyacetone phosphate (30°C, pH 7.6, mutant enzyme V167G/W168G/K174G/T175G/A176G) [Xiang 2004]; 0.27 mM for D-glyceraldehyde 3-phosphate (mutant enzyme L7RM, in 30 mM triethanolamine buffer at pH 7.5 and 25°C) [Zhai 2013]; 0.29 mM for D-glyceraldehyde 3-phosphate (wild type enzyme, in 30 mM triethanolamine buffer at pH 7.5 and 25°C) [Zhai 2013]; 0.59 mM for dihydroxyacetone phosphate (wild type enzyme, in 30 mM triethanolamine buffer at pH 7.5 and 25°C) [Zhai 2013]; 4 mM for dihydroxyacetone phosphate (mutant enzyme L7RM, in 30 mM triethanolamine buffer at pH 7.5 and 25°C) [Zhai 2013]; 0.00004 mM for D-glyceraldehyde 3-phosphate (mutant V167P/W168E, pH 7.5, 25°C) [Zhai 2014]; 0.29 mM for D-glyceraldehyde 3-phosphate (wild-type, pH 7.5, 25°C) [Zhai 2014]; 0.59 mM for dihydroxyacetone 3-phosphate (wild-type, pH 7.5, 25°C) [Zhai 2014]
kcat in Gallus gallus: 0.25 s-1 for dihydroxyacetone phosphate (30°C, pH 7.6, mutant enzyme V167G/W168G/K174G/T175G/A176G) [Xiang 2004]; 1.7 s-1 for D-glyceraldehyde 3-phosphate (30°C, pH 7.6, mutant enzyme V167G/W168G/K174G/T175G/A176G) [Xiang 2004]; 50 s-1 for dihydroxyacetone phosphate (30°C, pH 7.6, mutant enzyme V167G/W168G) [Xiang 2004]; 54 s-1 for dihydroxyacetone phosphate (30°C, pH 7.6, mutant enzyme K174G/T175G/A176G) [Xiang 2004]; 240 s-1 for D-glyceraldehyde 3-phosphate (30°C, pH 7.6, mutant enzyme V167G/W168G) [Xiang 2004]; 261 s-1 for D-glyceraldehyde 3-phosphate (30°C, pH 7.6, mutant enzyme K174G/T175G/A176G) [Xiang 2004]; 430 s-1 for dihydroxyacetone phosphate (30°C, pH 7.6, wild-type enzyme) [Xiang 2004]; 4300 s-1 for D-glyceraldehyde 3-phosphate (30°C, pH 7.6, wild-type enzyme) [Xiang 2004]; 8 s-1 for dihydroxyacetone phosphate (mutant enzyme L7RM, in 30 mM triethanolamine buffer at pH 7.5 and 25°C) [Zhai 2013]; 16 s-1 for D-glyceraldehyde 3-phosphate (mutant enzyme L7RM, in 30 mM triethanolamine buffer at pH 7.5 and 25°C) [Zhai 2013]; 340 s-1 for dihydroxyacetone phosphate (wild type enzyme, in 30 mM triethanolamine buffer at pH 7.5 and 25°C) [Zhai 2013]; 3200 s-1 for D-glyceraldehyde 3-phosphate (wild type enzyme, in 30 mM triethanolamine buffer at pH 7.5 and 25°C) [Zhai 2013]; 0.03 s-1 for D-glyceraldehyde 3-phosphate (mutant 170-173del, pH 7.5, 25°C) [Zhai 2014]; 20 s-1 for D-glyceraldehyde 3-phosphate (mutant V167P/W168E, pH 7.5, 25°C) [Zhai 2014]; 340 s-1 for dihydroxyacetone 3-phosphate (wild-type, pH 7.5, 25°C) [Zhai 2014]; 3200 s-1 for D-glyceraldehyde 3-phosphate (wild-type, pH 7.5, 25°C) [Zhai 2014]
kcat/KM in Gallus gallus: 2 mM-1 s-1 for dihydroxyacetone phosphate (mutant enzyme L7RM, in 30 mM triethanolamine buffer at pH 7.5 and 25°C) [Zhai 2013]; 59 mM-1 s-1 for D-glyceraldehyde 3-phosphate (mutant enzyme L7RM, in 30 mM triethanolamine buffer at pH 7.5 and 25°C) [Zhai 2013]; 580 mM-1 s-1 for dihydroxyacetone phosphate (wild type enzyme, in 30 mM triethanolamine buffer at pH 7.5 and 25°C) [Zhai 2013]; 11000 mM-1 s-1 for D-glyceraldehyde 3-phosphate (wild type enzyme, in 30 mM triethanolamine buffer at pH 7.5 and 25°C) [Zhai 2013]; 0.014 mM-1 s-1 for D-glyceraldehyde 3-phosphate (mutant 170-173del, pH 7.5, 25°C) [Zhai 2014]; 0.47 mM-1 s-1 for D-glyceraldehyde 3-phosphate (mutant V167P/W168E, pH 7.5, 25°C) [Zhai 2014]; 580 mM-1 s-1 for dihydroxyacetone 3-phosphate (wild-type, pH 7.5, 25°C) [Zhai 2014]; 11000 mM-1 s-1 for D-glyceraldehyde 3-phosphate (wild-type, pH 7.5, 25°C) [Zhai 2014]
Specific activity in Gallus gallus: quantitative TIM-catalyzed isomerization of D-glyceraldehyde 3-phosphate to form glycerone phosphate is coupled to the oxidation of NADH using glycerol 3-phosphate dehydrogenase [Go 2009]
Localisation in Gallus gallus: cytosol [Wierenga 2010]
Source tissue in Gallus gallus: muscle [Esnouf 1982, Zhai 2013]; muscle (breast) [Blacklow 1988]; muscle (breast muscle) [Shi 2008]; skeletal muscle [Go 2009]
Variants in Gallus gallus: K174G/T175G/A176G (16.5fold decrease in turnover number for D-glyceraldehyde 3-phosphate, 7.9fold increase in Km-value for D-glyceraldehyde 3-phosphate, 8fold decrease in turnover number for dihydroxyacetone phosphate, 2.6fold increase in Ki-value for arsenate, 10.4fold increase in Ki-value for 2-phosphoglycolate) [Xiang 2004]; V167G/W168G (17.9fold decrease in turnover number for D-glyceraldehyde 3-phosphate, 2.6fold increase in Km-value for D-glyceraldehyde 3-phosphate, 8.6fold decrease in turnover number for dihydroxyacetone phosphate, 2.7fold increase in Ki-value for arsenate, 8.1fold increase in Ki-value for 2-phosphoglycolate) [Xiang 2004]; V167G/W168G/K174G/T175G/A176G (2529fold decrease in turnover number for D-glyceraldehyde 3-phosphate, 8.5fold increase in Km-value for D-glyceraldehyde 3-phosphate, 1720fold decrease in turnover number for dihydroxyacetone phosphate, 2.8fold increase in Ki-value for arsenate, 12.4fold increase in Ki-value for 2-phosphoglycolate) [Xiang 2004]; Y208T/G210A/S211G (site-directed mutagenesis) [Wang 2009]; L7RM (the mutant exhibits a 200fold decrease in kcat/Km for isomerization of D-glyceraldehyde 3-phosphate and dihydroxyacetone phosphate. The mutant exhibits a 25fold decrease in kcat/Km for deprotonation of glycolaldehyde catalyzed by free enzyme. The mutation has little effect on the observed and intrinsic phosphodianion binding energy and only a modest effect on phosphite dianion activation of the enzyme) [Zhai 2013]; 170-173del (loop deletion mutant, 800000fold decrease in kcat/Km value) [Zhai 2014]; V167P/W168E (loop replacement mutant, 23000fold decrease in kcat/Km value. Mutations result in large displacement of the side chain of E168 from that for W168 in wild-type. Binding of glycerol 3-phosphate results in chemical shift changes for nuclei at the active site that are smaller than those of wild-type) [Zhai 2014]
Subunits in Gallus gallus: dimer (2 * 25000) [Esnouf 1982]; dimer (loop-loop interactions in the dimer play a role in coordinating motions and enzymatic function in triosephosphate isomerase, NMR and circular dichroism spectroscopy structure analysis of wild-type and mutant enzymes, overview) [Wang 2009]; dimer (X-ray crystallography, only the TIM dimer is fully active) [Wierenga 2010]
Molecular weight in Gallus gallus: 25000 Da (2 * 25000) [Esnouf 1982]
pH optimum in Gallus gallus: 7.6 (assay at) [Wang 2009]; 7 (assay at) [Go 2009]; 8 (optimum is near pH 8.0) [Wierenga 2010]
Temperature optimum in Gallus gallus: 25 °C (assay at) [Wang 2009, Go 2009]
Crystal structure in Gallus gallus: crystal structure of the recombinant enzyme complexed with phosphoglycolohydroxamate, at 1.8 A resolution [Zhang 1994]; simulation of both dimeric and monomeric (isolated from dimer) forms in explicit water at 27°C and 1 bar. Significant cross-correlations between residue fluctuations are observed in the dimer, which result from the global counter-rotations of the two identical subunits in the essential modes of the dimer. The first essential mode contributing to 34% of overall motion of the dimer is strongly coupled to the loop 6's closure over the active site. The monomeric structure maintains relatively localized motions of the loops in the essential modes [Cansu 2008]; structures of mutants 170-173del and V167P/W168E [Zhai 2014]
Cloning in Gallus gallus: expression of wild-type and mutant enzymes in Escherichia coli strain BL21(DE3) [Wang 2009]; expression of the wild-type enzyme in TIM-deficient Escherichia coli strain DF502 [Go 2009]; expressed in Escherichia coli FB215471(DE3) cells [Zhai 2013]
Purification in Gallus gallus: recombinant wild-type and mutant enzymes from Escherichia coli strain BL21(DE3) by anion exchange chromatography [Wang 2009]; recombinant wild-type enzyme from TIM-deficient Escherichia coli strain DF502 by anion exchange chromatography [Go 2009]; DEAE-Sepharose column chromatography [Zhai 2013]
Renaturation in Gallus gallus: unfolding of triosephosphate isomerase in urea is highly cooperative, and no folding intermediate is detected. The thermodynamic parameters just reflect the unfolding of dissociated folded monomer to fully unfolded monomer transition. Unfolding follows an irreversible two-state step with a slow aggregation process. The two subunits of the active enzyme unfold independently [Shi 2008]
Reaction and mechanism in Oryctolagus cuniculus: D-Glyceraldehyde 3-phosphate = glycerone phosphate (intrinsic binding energy of the substrate phosphodianion group is utilized to drive closing of the mobile loop and a protein conformational change that leads to formation of an active site environment that is optimally organized for stabilization of the transition state for proton transfer from R-carbonyl carbon) [Amyes 2007]; D-Glyceraldehyde 3-phosphate = glycerone phosphate (the active site of free enzyme, which has an open conformation needed to allow substrate binding, adopts a closed conformation at the enediolate-complex intermediate where the catalytic side chain is sequestered from interaction with imidazole dissolved in D2O) [ODonoghue 2008]
Substrates and products in Oryctolagus cuniculus: D-Glyceraldehyde 3-phosphate -> Glycerone phosphate (r) [Krietsch 1975b]; D-Glyceraldehyde 3-phosphate -> Glycerone phosphate [Hartman 1975, Esnouf 1982, Kessler 1992, Kuntz 1992, Carza-Ramos 1996]; D-glyceraldehyde 3-phosphate -> dihydroxyacetone phosphate (isomerization of D-glyceraldehyde 3-phosphate in D2O proceeds with 49% intramolecular transfer of the 1 H label from substrate to product dihydroxyacetone phosphate) [O'Donoghue 2005]; formation of a two-part substrate by carving up D-glyceraldehyde 3-phosphate into the minimal neutral two-carbon sugar glycolaldehyde and phosphite dianion pieces. Enzyme catalyzes proton transfer from glycolaldehyde in D2O with a ratio of kcat to Km of 0.26 per M and s. Addition of exogenous phosphite dianion results in a large increase in the observed second-order rate constant for turnover of glycolaldehyde. Binding of phosphite dianion to the free enzyme is 700fold weaker than its binding to the fleeting complex of the enzyme with the altered substrate in the transition state [Amyes 2007]; D-glyceraldehyde 3-phosphate -> dihydroxyacetone phosphate (the active site of free enzyme, which has an open conformation needed to allow substrate binding, adopts a closed conformation at the enediolate-complex intermediate where the catalytic side chain is sequestered from interaction with imidazole dissolved in D2O) [ODonoghue 2008]; D-glyceraldehyde 3-phosphate <=> dihydroxyacetone phosphate [Wierenga 2010]
Inhibitors (-) in Oryctolagus cuniculus: 2,4-dinitrofluorobenzene [Krietsch 1975b]; 5,5'-dithiobis(2-nitrobenzoate) [Krietsch 1975b]; Acetylphosphate [Krietsch 1975b]; AsO2- [Krietsch 1975b]; D-alpha-glycerophosphate [Krietsch 1975b]; D-erythrose 4-phosphate [Krietsch 1975b]; iodoacetamide [Krietsch 1975b]; iodoacetate [Krietsch 1975b]; NEM [Krietsch 1975b]; o-Iodosobenzoate [Krietsch 1975b]; p-benzoquinone [Krietsch 1975b]; PCMB [Krietsch 1975b]; phosphate [Krietsch 1975b]; phosphoenolpyruvate [Krietsch 1975b]; Phosphoglycolate [Krietsch 1975b]; D-alpha-glycerophosphate (competitive) [Hartman 1975]; Phosphoglycolate (and its corresponding hydroxamate; competitive) [Hartman 1975]; cyclo(Gly-Pro-Phe-Val-Phe-PSI[CS-NH]Phe) (no inhibition) [Kessler 1992]; cyclo[Trp-Phe-D-Pro-Phe-Phe-Lys(benzyloxycarbonyl)-] (no inhibition) [Kuntz 1992]; methyl methanethiosulfonate [Carza-Ramos 1996]; S-Phenyl-p-toluenethiosulfonate [Carza-Ramos 1996]; phosphoglycoloaldoxime [Fonvielle 2005]; phosphoglycolohydrazide [Fonvielle 2005]; Phosphoglycolohydroxamate [Fonvielle 2005]; [3-amino-3-(hydroxyimino)propyl]phosphonic acid [Fonvielle 2005]; bromohydroxyacetone phosphate (suicide inhibitor) [Wierenga 2010]; DL-glycidol phosphate (suicide inhibitor) [Wierenga 2010]; phosphoenolpyruvate (competitive) [Gruening 2014]
Ki in Oryctolagus cuniculus: 0.003 mM for Phosphoglycolohydroxamate [Fonvielle 2005]; 0.0034 mM for phosphoglycoloaldoxime [Fonvielle 2005]; 0.111 mM for phosphoglycolohydrazide [Fonvielle 2005]; 0.159 mM for [3-amino-3-(hydroxyimino)propyl]phosphonic acid [Fonvielle 2005]
KM in Oryctolagus cuniculus: 0.42 mM for D-glyceraldehyde 3-phosphate [Krietsch 1975b]; 0.75 mM for glycerone phosphate [Krietsch 1975b]
kcat in Oryctolagus cuniculus: 8670 s-1 for D-glyceraldehyde 3-phosphate [Krietsch 1975b]
Specific activity in Oryctolagus cuniculus: 7800 µmol/min/mg [Hartman 1975]
Function in Oryctolagus cuniculus: physiological function (glycolytic regulation requires direct catalytic inhibition of TPI by the pyruvate kinase substrate phosphoenolpyruvate) [Gruening 2014]
Localisation in Oryctolagus cuniculus: cytosol [Wierenga 2010]
Source tissue in Oryctolagus cuniculus: liver [Krietsch 1975b]; muscle [Hartman 1975, Esnouf 1982, O'Donoghue 2005, Fonvielle 2005, Amyes 2007, Shaeri 2008, ODonoghue 2008]
Subunits in Oryctolagus cuniculus: dimer (each subunit contains an active site) [Hartman 1975]; dimer (2 * 25000) [Esnouf 1982]; dimer (X-ray crystallography, only the TIM dimer is fully active) [Wierenga 2010]
Molecular weight in Oryctolagus cuniculus: 56000 Da (sucrose density gradient centrifugation, equilibrium ultracentrifugation) [Krietsch 1975b]; 53260 Da (calculation from primary structure) [Hartman 1975]; 25000 Da (2 * 25000) [Esnouf 1982]
pH optimum in Oryctolagus cuniculus: 6.5-10 [Krietsch 1975b]; 8 (optimum is near pH 8.0) [Wierenga 2010]
Storage in Oryctolagus cuniculus: 4°C, pH 7.0, 2.5 mM ammonium sulfate, 1 mM EDTA, stable for at least 2 years [Krietsch 1975b]
Organic solvents in Oryctolagus cuniculus: guanidine-HCl (dissociation/unfolding is a highly cooperative transition in which the ternary and the secondary structures of the protein are concomitantly lost. Isolation of two conformational isomers of the enzyme that exhibit significantly different stabilities and kinetics of unfolding) [Moreau 2003]
Crystal structure in Oryctolagus cuniculus: two crystal forms, A and B, belonging to space group P212121 are obtained by hanging-drop method. Crystal form A has unit-cell parameters a = 65.14, b = 72.45, c = 93.24 A and diffracts to 2.25 A at -188°C, whereas form B has unit-cell parameters A = 73.02, b = 79.8 and c = 172.85 [Aparicio 2000]; hanging drop vapor diffusion method, apo-enzyme structure, refined to 1.5 A resolution, in which the active site loop is either in the open or in the closed conformation in different subunits of the enzyme. The observation of both open and closed lid conformations in triosephosphate isomerase crystals might by related to a persistent conformational heterogeneity of the protein in solution [Aparicio 2003]; structure of TPI with bound phosphoenolpyruvate at 1.6 A resolution. Phosphoenolpyruvate is bound to the catalytic pocket of TPI and occludes substrate [Gruening 2014]
Renaturation in Oryctolagus cuniculus: two conformational isomers of the enzyme that exhibit significantly different stabilities and kinetics of unfolding. Complete unfolding of the two isolated conformers at a 1.5 M guanidine-HCl followed by refolding by removal of the denaturant completely abolishes the differences in their unfolding kinetics [Moreau 2003]
Application in Oryctolagus cuniculus: synthesis (enzymatic synthesis of D-xylulose 5-phosphate using triosephosphate isomerase and transketolase. Comparison of use of glyceraldehyde 3-phosphate or dihydroxyacetone phosphate as starting substrate by process modeling via the use of windows of operation) [Shaeri 2008]

Enzyme: EC 5.3.1.1: triose-phosphate isomerase.
Names used in Homo sapiens: TIM [Zhang 2009, Wierenga 2010, Alvarez 2010, Aguirre 2011]; Triosephosphate isomerase [Zhang 2009, Lee 2010, Wierenga 2010, Alvarez 2010, Aguirre 2011]; TpI [Lee 2010, Gruening 2014]; TPI1 [Jiang 2017]
Protein in Gallus gallus: studied in [Esnouf 1982, Blacklow 1988, Carza-Ramos 1996, Zhang 1994, Xiang 2004, Shi 2008, Wang 2009, Go 2009, Zhai 2013]; TPI1 (P00940) [Cansu 2008, Wierenga 2010, Zhai 2014]
Names used in Gallus gallus: TIM [Wang 2009, Go 2009, Wierenga 2010, Zhai 2013]; Triosephosphate isomerase [Wang 2009, Go 2009, Wierenga 2010, Zhai 2013]; TpI [Zhai 2014]
Protein in Oryctolagus cuniculus: studied in [Krietsch 1975b, Hartman 1975, Esnouf 1982, Kessler 1992, Kuntz 1992, Carza-Ramos 1996, Aparicio 2000, Moreau 2003, O'Donoghue 2005, Fonvielle 2005, ODonoghue 2008]; TPI1 (P00939) [Aparicio 2003, Wierenga 2010, Gruening 2014]; commercial preparation [Amyes 2007]; type II-S, commercial preparation [Shaeri 2008]
Names used in Oryctolagus cuniculus: TIM [Aparicio 2000, Wierenga 2010]; Triose phosphate isomerase [Aparicio 2000]; Triosephosphate isomerase [Wierenga 2010]; TpI [Gruening 2014]

References:
[Rozacky 1971] Rozacky, E.E.; Sawyer, T.H.; Barton, R.A.; Gracy, R.W. Studies on human triosephosphate isomerase. I. Isolation and properties of the enzyme from erythrocytes (1971), Arch. Biochem. Biophys., 146, 312-320.
[Snyder 1975] Snyder, R.; Lee, E.W. Triosephosphate isomerase from human and horse liver (1975), Methods Enzymol., 41B, 430-434.
[Krietsch 1975b] Krietsch, W.K.G. Triosephosphate isomerase from rabbit liver (1975), Methods Enzymol., 41B, 438-442.
[Gracy 1975] Gracy, R.W. Triosephosphate isomerase from human erythrocytes (1975), Methods Enzymol., 41B, 442-447.
[Hartman 1975] Hartman, F.C.; Norton, I.L. Triosephosphate isomerase from rabbit muscle (1975), Methods Enzymol., 41B, 447-453.
[Yuan 1979] Yuan, P.M.; Dewan, R.N.; Zaun, M.; Thompson, R.E.; Gracy, R.W. Isolation and characterization of triosephosphate isomerase isozymes from human placenta (1979), Arch. Biochem. Biophys., 198, 42-52.
[Eber 1980] Eber, S.W.; Krietsch, W.K.G. The isolation and characterization of the multiple forms of human skeletal muscle triosephosphate isomerase (1980), Biochim. Biophys. Acta, 614, 173-184.
[Esnouf 1982] Esnouf, M.P.; Harris, R.P.; McVittie, J.D. Triosephosphate isomerase from chicken and rabbit muscle (1982), Methods Enzymol., 89, 579-583.
[Blacklow 1988] Blacklow, S.C.; Raines, R.T.; Lim, W.A.; Zamore, Ph.D.; Knowles, J.R. Triosephosphate isomerase catalysis is diffusion controlled (1988), Biochemistry, 27, 1158-1167.
[Kessler 1992] Kessler, H.; Matter, H.; Geyer, A.; Diehl, H.J.; Köck, M.; Kurz, G.; Opperdoes, F.R.; Callens, M.; Wierenga, R.K. Selektive Inhibierung der trypanosomalen Triosephosphat-Isomerase durch ein Thiopeptid (1992), Angew. Chem., 104, 343-345.
[Kuntz 1992] Kuntz, D.A.; Osowski, R.; Schudok, M.; Wierenga, R.K.; Muller, K.; Kessler, H.; Opperdoes, F.R. Inhibition of triosephosphate isomerase from Trypanosoma brucei wirth cyclic hexapeptides (1992), Eur. J. Biochem., 207, 441-447.
[Carza-Ramos 1996] Carza-Ramos, G.; Perez-Montfort, R.; Rojo-Dominguez, A.; de Gomez-Puyou, M.T.; Gomez-Puyou, A. Species-specific inhibition of homologous enzymes by modification of nonconserved amino acids residues. The cysteine residues of triosephosphate isomerase (1996), Eur. J. Biochem., 241, 114-120.
[Mande 1994] Mande, S.C.; Mainfroid, V.; Kalk, K.H.; Goraj, K.; Martial, J.A.; Hol, W.G. Crystal structure of recombinant human triosephosphate isomerase at 2.8 A resolution. Triosephosphate isomerase-related human genetic disorders and comparison with the trypanosomal enzyme (1994), Protein Sci., 3, 810-821.
[Zhang 1994] Zhang, Z.; Sugio, S.; Komives, E.A.; Liu, K.D.; Knowles, J.R.; Petsko, G.A.; Ringe, D. Crystal structure of recombinant chicken triosephosphate isomerase-phosphoglycolohydroxamate complex at 1.8-A resolution (1994), Biochemistry, 33, 2830-2837.
[Aparicio 2000] Aparicio, R.; Ferreira, S.T.; Leite, N.R.; Polikarpov, I. Preliminary X-ray diffraction studies of rabbit muscle triose phosphate isomerase (TIM) (2000), Acta Crystallogr. Sect. D, 56, 1492-1494.
[Moreau 2003] Moreau, V.H.; Rietveld, A.W.; Ferreira, S.T. Persistent conformational heterogeneity of triosephosphate isomerase: separation and characterization of conformational isomers in solution (2003), Biochemistry, 42, 14831-14837.
[Aparicio 2003] Aparicio, R.; Ferreira, S.T.; Polikarpov, I. Closed conformation of the active site loop of rabbit muscle triosephosphate isomerase in the absence of substrate: evidence of conformational heterogeneity (2003), J. Mol. Biol., 334, 1023-1041.
[Kinoshita 2005] Kinoshita, T.; Maruki, R.; Warizaya, M.; Nakajima, H.; Nishimura, S. Structure of a high-resolution crystal form of human triosephosphate isomerase: Improvement of crystals using the gel-tube method (2005), Acta Crystallogr. Sect. F, F61, 346-349.
[Xiang 2004] Xiang, J.; Jung, J.Y.; Sampson, N.S. Entropy effects on protein hinges: the reaction catalyzed by triosephosphate isomerase (2004), Biochemistry, 43, 11436-11445.
[O'Donoghue 2005] O'Donoghue, A.C.; Amyes, T.L.; Richard, J.P. Hydron transfer catalyzed by triosephosphate isomerase. Products of isomerization of (R)-glyceraldehyde 3-phosphate in D2O (2005), Biochemistry, 44, 2610-2621.
[Fonvielle 2005] Fonvielle, M.; Mariano, S.; Therisod, M. New inhibitors of rabbit muscle triose-phosphate isomerase (2005), Bioorg. Med. Chem. Lett., 15, 2906-2909.
[Liu 2006] Liu, Q.Y.; Corjay, M.; Feuerstein, G.Z.; Nambi, P. Identification and characterization of triosephosphate isomerase that specifically interacts with the integrin alphaIIb cytoplasmic domain (2006), Biochem. Pharmacol., 72, 551-557.
[Amyes 2007] Amyes, T.L.; Richard, J.P. Enzymatic catalysis of proton transfer at carbon: activation of triosephosphate isomerase by phosphite dianion (2007), Biochemistry, 46, 5841-5854.
[Cansu 2008] Cansu, S.; Doruker, P. Dimerization affects collective dynamics of triosephosphate isomerase (2008), Biochemistry, 47, 1358-1368.
[Shaeri 2008] Shaeri, J.; Wright, I.; Rathbone, E.B.; Wohlgemuth, R.; Woodley, J.M. Characterization of enzymatic D-xylulose 5-phosphate synthesis (2008), Biotechnol. Bioeng., 101, 761-767.
[Rodriguez-Almazan 2008] Rodriguez-Almazan, C.; Arreola, R.; Rodriguez-Larrea, D.; Aguirre-Lopez, B.; de Gomez-Puyou, M.T.; Perez-Montfort, R.; Costas, M.; Gomez-Puyou, A.; Torres-Larios, A. Structural basis of human triosephosphate isomerase deficiency: mutation E104D is related to alterations of a conserved water network at the dimer interface (2008), J. Biol. Chem., 283, 23254-23263.
[Wang 2008] Wang, X.; Lu, Y.; Yang, J.; Shi, Y.; Lan, M.; Liu, Z.; Zhai, H.; Fan, D. Identification of triosephosphate isomerase as an anti-drug resistance agent in human gastric cancer cells using functional proteomic analysis (2008), J. Cancer Res. Clin. Oncol., 134, 995-1003.
[ODonoghue 2008] ODonoghue, A.C.; Amyes, T.L.; Richard, J.P. Slow proton transfer from the hydrogen-labelled carboxylic acid side chain (Glu-165) of triosephosphate isomerase to imidazole buffer in D2O (2008), Org. Biomol. Chem., 6, 391-396.
[Shi 2008] Shi, Y.; Liu, J.H.; Zhang, H.J.; Ding, Y. Equilibrium unfolding mechanism of chicken muscle triose phosphate isomerase (2008), Protein Pept. Lett., 15, 365-370.
[Wang 2009] Wang, Y.; Berlow, R.B.; Loria, J.P. Role of loop-loop interactions in coordinating motions and enzymatic function in triosephosphate isomerase (2009), Biochemistry, 48, 4548-4556.
[Go 2009] Go, M.K.; Amyes, T.L.; Richard, J.P. Hydron transfer catalyzed by triosephosphate isomerase. Products of the direct and phosphite-activated isomerization of [1-(13)C]-glycolaldehyde in D2O (2009), Biochemistry, 48, 5769-5778.
[Zhang 2009] Zhang, X.Z.; Xiao, Z.F.; Li, C.; Xiao, Z.Q.; Yang, F.; Li, D.J.; Li, M.Y.; Li, F.; Chen, Z.C. Triosephosphate isomerase and peroxiredoxin 6, two novel serum markers for human lung squamous cell carcinoma (2009), Cancer Sci., 100, 2396-2401.
[Lee 2010] Lee, W.H.; Choi, J.S.; Byun, M.R.; Koo, K.T.; Shin, S.; Lee, S.K.; Surh, Y.J. Functional inactivation of triosephosphate isomerase through phosphorylation during etoposide-induced apoptosis in HeLa cells: Potential role of Cdk2 (2010), Toxicology, 278, 224-228.
[Wierenga 2010] Wierenga, R.K.; Kapetaniou, E.G.; Venkatesan, R. Triosephosphate isomerase: a highly evolved biocatalyst (2010), Cell. Mol. Life Sci., 67, 3961-3982.
[Alvarez 2010] Alvarez, G.; Aguirre-Lopez, B.; Varela, J.; Cabrera, M.; Merlino, A.; Lopez, G.V.; Lavaggi, M.L.; Porcal, W.; Di Maio, R.; Gonzalez, M.; Cerecetto, H.; Cabrera, N.; Perez-Montfort, R.; de Gomez-Puyou, M.T.; Gomez-Puyou, A. Massive screening yields novel and selective Trypanosoma cruzi triosephosphate isomerase dimer-interface-irreversible inhibitors with anti-trypanosomal activity (2010), Eur. J. Med. Chem., 45, 5767-5772.
[Aguirre 2011] Aguirre, B.; Costas, M.; Cabrera, N.; Mendoza-Hernandez, G.; Helseth, D.L.; Fernandez, P.; Tuena de Gomez-Puyou, M.; Perez-Montfort, R.; Torres-Larios, A.; Gomez Puyou, A. A Ribosomal misincorporation of Lys for Arg in human triosephosphate isomerase expressed in Escherichia coli gives rise to two protein populations (2011), PLoS ONE, 6, e21035.
[Zhai 2013] Zhai, X.; Amyes, T.L.; Wierenga, R.K.; Loria, J.P.; Richard, J.P. Structural mutations that probe the interactions between the catalytic and dianion activation sites of triosephosphate isomerase (2013), Biochemistry, 52, 5928-5940.
[Jiang 2017] Jiang, H.; Ma, N.; Shang, Y.; Zhou, W.; Chen, T.; Guan, D.; Li, J.; Wang, J.; Zhang, E.; Feng, Y.; Yin, F.; Yuan, Y.; Fang, Y.; Qiu, L.; Xie, D.; Wei, D. Triosephosphate isomerase 1 suppresses growth, migration and invasion of hepatocellular carcinoma cells (2017), Biochem. Biophys. Res. Commun., 482, 1048-1053 .
[Zhai 2014] Zhai, X.; Go, M.K.; ODonoghue, A.C.; Amyes, T.L.; Pegan, S.D.; Wang, Y.; Loria, J.P.; Mesecar, A.D.; Richard, J.P. Enzyme architecture the effect of replacement and deletion mutations of loop 6 on catalysis by triosephosphate isomerase (2014), Biochemistry, 53, 3486-3501 .
[Gruening 2014] Gruening, N.M.; Du, D.; Keller, M.A.; Luisi, B.F.; Ralser, M. Inhibition of triosephosphate isomerase by phosphoenolpyruvate in the feedback-regulation of glycolysis (2014), Open biology, 4, 130232 .